Type: small molecule
Organism: Homo sapiens

Targets:
1. [this small molecule] up-regulates the quantity of AminoAcids (stimulus). PMID 29259120
2. [this small molecule] up-regulates the activity of AMPA (protein family) by chemical activation. PMID 15919192
3. [this small molecule] up-regulates the activity of GRIA1 by chemical activation. PMID 15115814, PMID 30825796
4. [this small molecule] up-regulates the activity of GRIA2 by chemical activation. PMID 30825796
5. [this small molecule] up-regulates the activity of GRIA3 by chemical activation. PMID 30825796
6. [this small molecule] up-regulates the activity of GRIA4 by chemical activation. PMID 30825796
7. [this small molecule] up-regulates the activity of GRID1 by chemical activation. PMID 27586965
8. [this small molecule] up-regulates the activity of GRID2 by chemical activation. PMID 27586965
9. [this small molecule] up-regulates the activity of GRIK1 by chemical activation. PMID 27586965
10. [this small molecule] up-regulates the activity of GRIK2 by chemical activation. PMID 27586965
11. [this small molecule] up-regulates the activity of GRIK3 by chemical activation. PMID 27586965
12. [this small molecule] up-regulates the activity of GRIK4 by chemical activation. PMID 27586965
13. [this small molecule] up-regulates the activity of GRIK5 by chemical activation. PMID 27586965
14. [this small molecule] up-regulates the activity of GRM1 by chemical activation. PMID 25042998
15. [this small molecule] up-regulates the activity of GRM2 by chemical activation. PMID 25042998
16. [this small molecule] up-regulates the activity of GRM3 by chemical activation. PMID 25042998
17. [this small molecule] up-regulates the activity of GRM4 by chemical activation. PMID 25042998
18. [this small molecule] up-regulates the activity of GRM5 by chemical activation. PMID 25042998
19. [this small molecule] up-regulates the activity of GRM6 by chemical activation. PMID 25042998
20. [this small molecule] up-regulates the activity of GRM7 by chemical activation. PMID 25042998
21. [this small molecule] up-regulates the activity of GRM8 by chemical activation. PMID 25042998
22. [this small molecule] up-regulates the activity of KAR (protein family) by chemical activation. PMID 15919192
23. [this small molecule] up-regulates the activity of MGluR (protein family) by chemical activation. PMID 25042998
24. [this small molecule] up-regulates the activity of NMDA (protein family) by chemical activation. PMID 24564659
25. [this small molecule] up-regulates the activity of NMDA receptor_2A (complex) by chemical activation. PMID 12871085
26. [this small molecule] up-regulates the activity of NMDA receptor_2B (complex) by chemical activation. PMID 12871085
27. [this small molecule] up-regulates the activity of NMDA receptor_2C (complex) by chemical activation. PMID 12871085
28. [this small molecule] up-regulates the activity of NMDA receptor_2D (complex) by chemical activation. PMID 12871085
29. [this small molecule] up-regulates the quantity of Glu-tRNA(Glu) (small molecule) as its precursor. PMID 28271488

Regulator: glutamic acid
Identifier: CHEBI:18237